Pathway figure: Anatomy of the MHb‐IPN pathway
Paper: Nicotinic Receptors in the Medial Habenula to Interpeduncular Nucleus Pathway: Modulators of Reward, Aversion and Emotion. Maria Ciscato, et al. Eur J Neurosci. 2025 Dec 11;62(11). PMC12699181, F1

Caption: Anatomy of the MHb‐IPN pathway. (A) Different subnuclei of the MHb and IPN. The ventral MHb (vMHb) includes the ventrolateral (vlMHb), ventrocentral (vcMHb), and ventromedial (vmMHb; also called ventroinferior in some studies) subnuclei, while the dorsal MHb (dMHb) includes the dorsolateral (dlMHb) and dorsomedial (dmMHb) subnuclei. The IPN is subdivided into three unpaired subnuclei that lie along the midline and include the apical (IPA), rostral (IPR), and caudal (IPC) subnuclei, and four paired subnuclei that are found bilaterally and comprise the dorsomedial (IPDM), dorsolateral (IPDL), intermediate (IPI), and lateral (IPL) subnuclei. The IPA is more caudal and not shown here. dMHb neurons are mostly substance P positive and project to the lateral subnuclei (IPL and IPDL) of the IPN, whereas vMHb neurons are mostly cholinergic, and they project mostly on the medial (IPR and IPC) subnuclei of the IPN. (B) Major inputs of the MHb and outputs of the IPN. 3 V: third ventricle; BAC: bed nucleus of the anterior commissure; ChAT: choline acetyltransferase; dl: dorsolateral; dm: dorsomedial; DR: dorsal raphe nucleus; DTg: dorsal tegmental nucleus; FR: fasciculus retroflexus; IPC: central IPN; IPDL: dorsolateral IPN; IPDM: dorsomedial IPN; IPI: intermediate IPN; IPL: lateral IPN; IPN: interpeduncular nucleus; IPR: rostral IPN; LDTg: laterodorsal tegmental nucleus; LHb: lateral habenula; MHb: medial habenula; MnR: median raphe nucleus; MS: medial septum; NDB: nucleus of the diagonal band; NI: nucleus incertus; SFi: septofimbrial nucleus; SP: substance P; TS: triangular septal nucleus; vc: ventrocentral; vl: ventrolateral; vm: ventromedial; VTA: ventral tegmental area
